MNXR145879: Phosphatidate transport via ABC system (n-C16:0, periplasm)

Reaction: H(+) (MNXM1) [side 1] + ADP (MNXM40333) [side 1] + 1,2-dihexadecanoyl-sn-glycero-3-phosphate (MNXM731668) [side 2] + phosphate (MNXM9) [side 1] = ATP (MNXM3) [side 1] + 1,2-dihexadecanoyl-sn-glycero-3-phosphate (MNXM731668) [side 1] + H2O (WATER) [side 1]
Mass and charge balanced. Transport between compartments.
Compounds:
- H(+) (MNXM1; mnx:PROTON), H, charge 1, SMILES [H+]
- ADP (MNXM40333; chebi:456216), C10H12N5O10P2, charge -3, SMILES NC1=NC=NC2=C1N=CN2[C@@H]1O[C@H](COP(=O)([O-])OP(=O)([O-])[O-])[C@@H](O)[C@H]1O
- 1,2-dihexadecanoyl-sn-glycero-3-phosphate (MNXM731668; chebi:72859), C35H67O8P, charge -2, SMILES CCCCCCCCCCCCCCCC(=O)OC[C@H](COP(=O)([O-])[O-])OC(=O)CCCCCCCCCCCCCCC
- phosphate (MNXM9; chebi:43474), HO4P, charge -2, SMILES [H]OP(=O)([O-])[O-]
- ATP (MNXM3; chebi:30616), C10H12N5O13P3, charge -4, SMILES NC1=NC=NC2=C1N=CN2[C@@H]1O[C@H](COP(=O)([O-])OP(=O)([O-])OP(=O)([O-])[O-])[C@@H](O)[C@H]1O
- H2O (WATER; mnx:WATER), H2O, charge 0, SMILES [H]O[H]
EC numbers: 3.6.3.1 (Transferred entry: 7.6.2.1)

The same reaction in each source database:
- BiGG PA160abcpp (Phosphatidate transport via ABC system (n-C16:0, periplasm)): ADP C10H12N5O10P2 [cytosol] + H+ [cytosol] + Phosphate [cytosol] + 1,2-dihexadecanoyl-sn-glycerol 3-phosphate [periplasm] = ATP C10H12N5O13P3 [cytosol] + H2O H2O [cytosol] + 1,2-dihexadecanoyl-sn-glycerol 3-phosphate [cytosol]
- ModelSEED rxn18343 (Mg2+-ATPase; 3.6.3.1-RXN.ce.metaexp.CPD0-1422_CPD0-1422; ATP phosphohydrolase (phospholipid-flipping); aminophospholipid-transporting ATPase; flippase; phospholipid-translocating ATPase): H2O [inside] + ATP [inside] + dipalmitoyl phosphatidate [inside] = ADP [inside] + Phosphate [inside] + H+ [inside] + dipalmitoyl phosphatidate [outside]
